Map3k5: innate immunity interactions
Curated in InnateDB. Organism: Mus musculus.

- Map3k5 interacts with Akt1 (physical association). coimmunoprecipitation, fibroblast, connective tissue, PMID 11154276; anti bait coimmunoprecipitation, PMID 11154276
- Map3k5 interacts with Strap (physical association). coimmunoprecipitation, fibroblast, embryonic fibroblast cell line, PMID 19880523
- Map3k5 interacts with Tal1 (physical association; Map3k5 dna). chromatin immunoprecipitation assay, hematopoietic progenitor cell, hematopoietic cell line, PMID 19346495
- Map3k5 physically interacts with Raf1 (physical interaction). coimmunoprecipitation, fibroblast, connective tissue, PMID 11427728